NR2F2 (Homo sapiens): relations recorded in Comparative Toxicogenomics Database
Gene-to-gene relations here were derived automatically, often by joining two papers through a shared chemical. They need not mean that one gene acts on the other.

NR2F2 has its expression controlled by BMP4 [PMID 34480604]; EGF [PMID 24758408, 34480604]; FGF1 [PMID 34480604]; FGF2 [PMID 34480604]; FGF9 [PMID 34480604]; HGF [PMID 34480604]; INHBA [PMID 34480604]; NOG [PMID 27188386]; WNT3A [PMID 34480604].
NR2F2 has its state changed by ACE [PMID 14738173, 19001523]; ADRB2 [PMID 17369603, 19001523]; ANXA1 [PMID 19001523, 21777521]; CAT [PMID 10899936, 19001523]; DUSP1 [PMID 19001523, 21911040]; EGF [PMID 17805209, 19001523]; FGF20 [PMID 12360478, 19001523]; GSTM2 [PMID 10905636, 19001523]; GSTM3 [PMID 10905636, 19001523]; HIF1A [PMID 19001523, 20042640]; HMOX1 [PMID 19001523, 19428335, 22155307]; HPGD [PMID 19001523, 19584167]; IL10 [PMID 7582491, 12548226, 19001523]; IL1A [PMID 8218930, 15167967, 19001523, 21513769]; IL1B [PMID 1515551, 7582491, 9266823, 11229466, 11854442, 12512699 and 25 more]; NOS2 [PMID 19001523, 21147091]; PDGFA [PMID 19001523, 19201774]; PLD1 [PMID 17640750, 19001523]; PLD2 [PMID 17640750, 19001523]; PTGES [PMID 17369862, 19001523, 19428335, 20042640]; PTGES2 [PMID 19001523]; PTGS1 [PMID 10231640, 10718109, 14508638, 16894348, 17084486, 19001523 and 1 more]; PTGS2 [PMID 7575673, 8621535, 8662662, 9266823, 9705326, 10231640 and 54 more]; SIRT1 [PMID 19001523, 20844277, 23257246]; SOD2 [PMID 14514642, 19001523].
NR2F2 has its state changed by TNF [PMID 1515551, 1993070, 9576062, 12743569, 15489888, 16492401 and 9 more]; VEGFA [PMID 19001523, 21681689].
NR2F2 is affected by 1-fluoro-2,4-dinitrobenzene [PMID 23999411]; 17beta-estradiol [PMID 19167446, 24758408, 25210133]; Arsenic Trioxide [PMID 20458559]; CHIR 99021 [PMID 34480604]; Delta(9)-tetrahydrocannabinol [PMID 29691375]; L-ascorbic acid [PMID 34480604]; L-ascorbic acid 2-phosphate [PMID 34480604]; Resveratrol [PMID 19167446]; Vincristine [PMID 23649840]; Vitamin E [PMID 19244175]; XAV939 [PMID 34480604]; aflatoxin B1 [PMID 21641981, 27153756, 28458013]; all-trans-retinoic acid [PMID 15498508, 20530235, 21934132, 22906706, 23830798, 30416051 and 1 more]; aristolochic acid A [PMID 33212167]; arotinoid acid [PMID 34480604]; atrazine [PMID 22378314]; azathioprine [PMID 22623647]; benzo[a]pyrene [PMID 21632981, 22228805, 26238291, 27195522, 27901495]; benzo[a]pyrene diol epoxide I [PMID 17944540, 19150397, 20382639]; bisphenol A [PMID 20678512, 25181051, 26063408, 30816183, 34585602, 37715983 and 1 more]; butanal [PMID 26079696]; cadmium atom [PMID 35301059]; carbamazepine [PMID 24752500]; cisplatin [PMID 27392435, 27594783]; cobalt dichloride [PMID 19320972].
NR2F2 is affected by copper(II) oxide [PMID 22077320]; copper(II) sulfate [PMID 19549813]; cortisol [PMID 34480604]; coumestrol [PMID 19167446]; cyclosporin A [PMID 20106945, 25562108, 27989131]; diclofenac [PMID 24752500]; dicrotophos [PMID 28302478]; dinophysistoxin 1 [PMID 28939011]; dorsomorphin [PMID 27188386]; entinostat [PMID 26272509, 27188386]; ethyl methanesulfonate [PMID 23649840]; hydrogen peroxide [PMID 20044591]; indometacin [PMID 16984733]; ivermectin [PMID 32959892]; menadione [PMID 20044591]; mercury dibromide [PMID 27188386]; methyl methanesulfonate [PMID 23649840, 26011545]; methylmercury chloride [PMID 23179753, 26272509, 27188386, 28001369, 34089799]; p-chloromercuribenzoic acid [PMID 27188386]; panobinostat [PMID 26272509, 27188386]; paracetamol [PMID 21420995, 26690555]; phenethyl isothiocyanate [PMID 26678675]; prostaglandin E2 [PMID 19001523]; quercetin [PMID 21632981]; reactive oxygen species [PMID 25800948].
NR2F2 is affected by silicon dioxide [PMID 25895662]; sunitinib [PMID 31533062]; tamibarotene [PMID 15498508]; trichostatin A [PMID 15901671, 24935251, 26272509, 27188386, 28542535]; valproic acid [PMID 15901671, 23179753, 24383497, 24935251, 26272509, 27188386 and 2 more].
NR2F2 is in a complex with CYP19A1; STAR.